Pathway figure: Hypothetical metabolic network of Coxiella burnetii RSA 439 NMII
Paper: Multiple Substrate Usage of Coxiella burnetii to Feed a Bipartite Metabolic Network. Ina Häuslein, et al. Front Cell Infect Microbiol. 2017;7:285. PMC5489692, F1

Caption: Hypothetical metabolic network of Coxiella burnetii RSA 439 NMII. The pathways are predicted on the basis of the genome sequence (Seshadri et al., ) and earlier biochemical studies (McDonald and Mallavia, ; Hackstadt and Williams, ,). Amino acids seem to be the main carbon and energy source of Coxiella burnetii RSA 439 NMII, since 23 amino acid transporters and 7 peptide and oligopeptide transporters have been predicted. Furthermore, some sugar transporters (CBU0265 and CBU0347) and a transporter for long chain fatty acids (CBU1242) have been identified, indicating that the metabolic potential of C. burnetii is versatile. In addition, enzymes responsible for glycerol metabolism (glpK: glycerol kinase, glpD: glycerol 3-phosphate dehydrogenase) are present in C. burnetii, although a glycerol transporter has not been identified yet. Black or red arrows represent amino acids prototrophies or auxotrophies. Potential carbon nutrients are indicated by boxes. α-KGA, α-ketoglutarate; Man, mannose; Gal, galactose; GlcN, glucosamine; Mur, muramic acid; PRPP, 5-phosphoribosyl diphosphate; PPP, pentose phosphate pathway; TCA, TCA cycle.
